L-ascorbate degradation V (MetaCyc pathway; reactions matched in BKMS-react)

1. H2O + L-dehydroascorbate = (4R,5S)-4,5,6-trihydroxy-2,3-dioxohexanoate
   enzyme: no enzyme assigned; spontaneous reaction (EC 0.0.0.0); gluconolactonase (EC 3.1.1.17) [Homo sapiens RGN; Mus musculus Rgn]
   note: natural substrates
   ids: KEGG R04785; MetaCyc RXN-21400; BRENDA BR52869
2. 2,3-didehydro-L-gulonate = 2-carboxy-L-lyxonolactone
   enzyme: no enzyme assigned
   note: natural substrates
   ids: MetaCyc RXN-12870
3. L-ascorbate + oxidized electron carrier = dehydroascorbate + reduced two electron carrier
   enzyme: no enzyme assigned
   note: natural substrates, generic
   ids: MetaCyc RXN-21402
4. 2-carboxy-L-lyxonolactone + H2O = 2-carboxy-L-lyxonate + H+
   enzyme: no enzyme assigned
   note: natural substrates
   ids: MetaCyc RXN-12871
5. 2-carboxy-L-lyxonate + H+ = L-lyxonate + CO2
   enzyme:  (EC 4.1.1)
   note: natural substrates
   ids: MetaCyc RXN-21401
Gene names in square brackets are Swiss-Prot proteins with that EC number.